Organism: Escherichia coli
Category: Metabolite Pathway / Metabolic

Description:
The sulfur metabolism pathway starts in three possible ways. The first is the uptake of sulfate through an active transport reaction via a sulfate transport system containing an ATP-binding protein which hydrolyses ATP. Sulfate is converted by the sulfate adenylyltransferase enzymatic complex to adenosine phosphosulfate through the addition of adenine from a molecule of ATP, along with one phosphate group. Adenosine phosphosulfate is further converted to phoaphoadenosine phosphosulfate through an ATP hydrolysis and dehydrogenation reaction by the adenylyl-sulfate kinase. Phoaphoadenosine phosphosulfate is finally dehydrogenated and converted to sulfite by phosphoadenosine phosphosulfate reductase. This reaction requires magnesium, and adenosine 3',5'-diphosphate is the bi-product. A thioredoxin is also oxidized. Sulfite can also be produced from the dehydrogenation of cyanide along with the conversion of thiosulfate to thiocyanate by the thiosulfate sulfurtransferase enzymatic complex. Sulfite next undergoes a series of reactions that lead to the production of pyruvic acid, which is a precursor for pathways such as gluconeogenesis. The first reaction in this series is the conversion of sulfite to hydrogen sulfide through hygrogenation and the deoxygenation of sulfite to form a water molecule. The reaction is catalyzed by the sulfite reductase [NADPH] flavoprotein alpha and beta components. Siroheme, 4Fe-4S, flavin mononucleotide, and FAD function as cofactors or prosthetic groups. Hydrogen sulfide next undergoes dehydrogenation in a reversible reaction to form L-Cysteine and acetic acid, via the cysteine synthase complex and the coenzyme pyridoxal 5'-phosphate. L-Cysteine is dehydrogenated and converted to 2-aminoacrylic acid (a bronsted acid) and hydrogen sulfide(which may be reused) by a larger enzymatic complex composed of cysteine synthase A/B, protein malY, cystathionine-β-lyase, and tryptophanase, along with the coenzyme pyridoxal 5'-phosphate. 2-aminoacrylic acid isomerizes to 2-iminopropanoate, which along with a water molecule and a hydrogen ion is lastly converted to pyruvic acid and ammonium in a spontaneous fashion. The second possible initial starting point for sulfur metabolism is the import of taurine(an alternate sulfur source) into the cytoplasm via the taurine ABC transporter complex. Taurine, oxoglutaric acid, and oxygen are converted to sulfite by the alpha-ketoglutarate-dependent taurine dioxygenase. Carbon dioxide, succinic acid, and aminoacetaldehyde are bi-products of this reaction. Sulfite next enters pyruvic acid synthesis as already described. The third variant of sulfur metabolism starts with the import of an alkyl sulfate, in this case 1-butanesulfonate, into the cytoplasm via an aliphatic sulfonate ABC transporter complex which hydrolyses ATP. 1-butanesulfonate is dehydrogenated and along with oxygen is converted to sulfite and betaine aldehyde by the FMNH2-dependent alkanesulfonate monooxygenase enzyme. Water and flavin mononucleotide(which is used in a subsequent reaction as a prosthetic group) are also produced. Sulfite is next converted to pyruvic acid by the process already described.

Proteins:
Taurine import ATP-binding protein TauB (tauB, Q47538); Alpha-ketoglutarate-dependent taurine dioxygenase (tauD, P37610); Sulfite reductase [NADPH] flavoprotein alpha-component (cysJ, P38038); Cysteine synthase B (cysM, P16703); Sulfate/thiosulfate import ATP-binding protein cysA (cysA, P16676); Phosphoadenosine phosphosulfate reductase (cysH, P17854); Sulfite reductase [NADPH] hemoprotein beta-component (cysI, P17846); Thiosulfate sulfurtransferase glpE (glpE, P0A6V5); Aliphatic sulfonates import ATP-binding protein SsuB (ssuB, P0AAI1); Sulfate adenylyltransferase subunit 2 (cysD, P21156); Taurine-binding periplasmic protein (tauA, Q47537); Thiosulfate sulfurtransferase PspE (pspE, P23857); Cysteine synthase A (cysK, P0ABK5); Putative aliphatic sulfonates transport permease protein ssuC (ssuC, P75851); Sulfate transport system permease protein cysW (cysW, P0AEB0); Tryptophanase (tnaA, P0A853); Taurine transport system permease protein tauC (tauC, Q47539); Sulfate-binding protein (sbp, P0AG78); Putative aliphatic sulfonates-binding protein (ssuA, P75853); Cystathionine beta-lyase metC (metC, P06721); Sulfate transport system permease protein cysT (cysU, P16701); Alkanesulfonate monooxygenase (ssuD, P80645); Adenylyl-sulfate kinase (cysC, P0A6J1); 3-mercaptopyruvate sulfurtransferase (sseA, P31142); 3'(2'),5'-bisphosphate nucleotidase cysQ (cysQ, P22255); Inner membrane protein YgaP (ygaP, P55734); Protein malY (malY, P23256); Sulfate adenylyltransferase subunit 1 (cysN, P23845)

Metabolites:
2-Aminoacrylic acid; 2-iminopropanoate; Acetic acid; Adenosine 3',5'-diphosphate; Adenosine diphosphate; Adenosine phosphosulfate; Adenosine triphosphate; Aminoacetaldehyde; Ammonium; Betaine aldehyde; Carbon dioxide; Cyanide; FMNH2; Flavin Mononucleotide; Hydrogen Ion; Hydrogen sulfide; L-Cysteine; NADP; NADPH; O-Acetylserine; Oxoglutaric acid; Oxygen; Phosphate; Phosphoadenosine phosphosulfate; Pyrophosphate; Pyruvic acid; Succinic acid; Sulfate; Sulfite; Taurine; Thiocyanate; Thiosulfate; Water; isethionate; oxidized thioredoxin; reduced thioredoxin

Reactions:
1. Transport: Taurine [Periplasmic Space] => Taurine [Cytosol]; transporter: taurine ABC transporter (tauA, tauB, tauC)
2. Taurine + Oxoglutaric acid + Oxygen => Succinic acid + Sulfite + Hydrogen Ion + Carbon dioxide + Aminoacetaldehyde; catalyst: Alpha-ketoglutarate-dependent taurine dioxygenase (tauD); EC 1.14.11.17
3. Sulfite + 5 Hydrogen Ion + 3 NADPH => 3 Water + Hydrogen sulfide + NADP; catalyst: sulfite reductase (cysI, cysJ); EC 1.8.1.2
4. Hydrogen sulfide + O-Acetylserine <=> Hydrogen Ion + L-Cysteine + Acetic acid; catalyst: O-acetylserine sulfhydrylase A (cysK), cysteine synthase B (cysM); EC 2.5.1.47
5. L-Cysteine => Hydrogen sulfide + Hydrogen Ion + 2-Aminoacrylic acid; catalyst: O-acetylserine sulfhydrylase A (cysK), cystathionine-β-lyase / L-cysteine desulfhydrase (metC), bifunctional β-cystathionase, PLP-dependent and regulator of maltose regulon (malY), cysteine synthase B (cysM), tryptophanase / L-cysteine desulfhydrase (tnaA)
6. 2-Aminoacrylic acid => 2-iminopropanoate; spontaneous
7. Water + 2-iminopropanoate + Hydrogen Ion => Ammonium + Pyruvic acid; spontaneous
8. Adenosine triphosphate [Cytosol] + Water [Cytosol] +  isethionate [Periplasmic Space] => Adenosine diphosphate [Cytosol] + Hydrogen Ion [Cytosol] + Phosphate [Cytosol] +  isethionate [Cytosol]; catalyst: aliphatic sulfonate ABC transporter (ssuB, ssuC, ssuA) in Inner Membrane
9. FMNH2 + Oxygen + isethionate => Sulfite + Water + Hydrogen Ion + Flavin Mononucleotide + Betaine aldehyde; catalyst: alkanesulfonate monooxygenase, FMNH2-dependent (ssuD); EC 1.14.14.5
10. Adenosine triphosphate [Cytosol] + Water [Cytosol] + Sulfate [Periplasmic Space] => Adenosine diphosphate [Cytosol] + Phosphate [Cytosol] + Hydrogen Ion [Cytosol] + Sulfate [Cytosol]; catalyst: sulfate / thiosulfate / selenate / selenite ABC transporter CysAUWSbp (cysU, sbp, cysA, cysW) in Inner Membrane
11. Hydrogen Ion + Sulfate + Adenosine triphosphate => Adenosine phosphosulfate + Pyrophosphate; catalyst: sulfate adenylyltransferase (cysD, cysN); EC 2.7.7.4
12. Adenosine phosphosulfate + Adenosine triphosphate => Adenosine diphosphate + Hydrogen Ion + Phosphoadenosine phosphosulfate; catalyst: adenylylsulfate kinase (cysC); EC 2.7.1.25
13. Water + Phosphoadenosine phosphosulfate <=> Adenosine phosphosulfate + Phosphate; catalyst: 3'(2'),5'-bisphosphate nucleotidase cysQ (cysQ); EC 3.1.3.7
14. reduced thioredoxin + Phosphoadenosine phosphosulfate => Sulfite + oxidized thioredoxin + Hydrogen Ion + Adenosine 3',5'-diphosphate; catalyst: 3'-phospho-adenylylsulfate reductase (cysH); EC 1.8.4.8
15. Cyanide + Thiosulfate => Thiocyanate + Sulfite + Hydrogen Ion; catalyst: thiosulfate sulfurtransferase (ygaP, sseA, glpE, pspE); EC 2.8.1.1

Linked pathways:
Glycolysis and Pyruvate Dehydrogenase (SMP0000807)

References:
PMID 8117661, PMID 2185135, PMID 1316900, PMID 9278503, PMID 16738553, PMID 1332767, PMID 1729235, PMID 7493934, PMID 1856684, PMID 2005873, PMID 2670946, PMID 8808933, PMID 8955387

Pathway: Sulfur Metabolism (Isethionate) (SMP0000943, PW000926)